sesamin biosynthesis

Organisms with evidence: Sesamum radiatum, Sesamum indicum
Source: PlantCyc 17.0

Identifier: PWY-5469
Pathway class: Lignan Biosynthesis
Linked pathways: (+)-pinoresinol -> matairesinol biosynthesis
References: PMID 12617602, 14598914, 11983822, 10966903, 14646174, 16785429

Summary:
General background: (+)-Sesamin belongs to the furofuran group of lignans and is widespread among vascular plants. Sesamum indicum is broadly cultivated throughout the world because it contains high amounts of sesame oil in its seeds, a natural product which is highly valued because of its antioxidant properties. It has been found that these properties can be attributed to the furfuran lignans present in this oil such as piperitol, sesamin and sesamolin. There are many biological effects reported that connect to (+)-sesamin and derivatives thereof which are beneficial for humans from the viewpoint of health care. (+)-Sesamin was shown to provide protection against liver damage [PMID 12617602], decreased lipid peroxidation [PMID 14598914] as a result of elevating the concentration of vitamin E [PMID 11983822], and exhibited anti-inflammatory effects [PMID 10966903] and inhibition of vascular superoxide production [PMID 14646174]. About the pathway: All the lignans that are formed during the course of (+)-sesamin biosynthesis can be found in later phases of the seed development but not in leaves or early stages of seed development indicating a narrow window of corresponding biosynthetic activities [PMID 16785429]. The enzymatic activity successively converting (+)-pinoresinol to (+)-piperitol and (+)-sesamin has been identified in microsomes of Sesamum indicum seeds. The enzyme, a cytochrome P450-dependent monooxygenase (CYP81Q1) catalyzes the methylenedioxy bridge formation on different aromatic rings on both ends of (+)-pinoresinol, hence acting as a bifunctional protein [PMID 16785429]. The cloning of the gene and characterization of the enzyme provided insight into the mode of action and dismissed the previously proposed mechanism of two independently acting cytochrome P450's involved in those steps. Alternative routes that circumvent (+)-sesamin and form (+)-sesamolin via (+)-sesamolinol have been proposed but remain to be experimentally verified (Lewis et al. 1999 - Lewis99, Kato et al. 1998 - Kato98).

Reaction steps:
1. 4 coniferyl alcohol + dioxygen => 4 coniferyl alcohol radical + 2 H2O (EC 1.10.3.2; RXN-17351)
   no enzyme is linked to this step in the database
2. 2 coniferyl alcohol + hydrogen peroxide => 2 coniferyl alcohol radical + 2 H2O (EC 1.11.1.7; RXN-17352)
   no enzyme is linked to this step in the database
3. 2 coniferyl alcohol radical => (+)-pinoresinol (EC 1.10.3.-; RXN-8677)
   enzyme: dirigent protein [Forsythia x intermedia], gene not recorded; activated by ammonium persulfate; evidence: PMID 8994027, 10074466, 12135368, 14992596, 11423139. Note: The unique protein that mediates the regio- and stereospecificity of bimolecular phenoxy radical coupling to generate oligomeric lignans and polymeric lignins has been identified and characterized in Forsythia x intermedia. The protein itself does not express any catalytic activity and serves only to bind and orientate the coniferyl alcohol-derived free radicals. Therefore the protein has been coined 'dirigent protein' (DP). The generation of the immediate substrate radicals for DP is realized by unspecific oxidases and/or laccases and particular oxidants such as ammonium peroxydisulfate, and FMN radical generating systems. The cDNA encoding for this protein (PSD_FI1) was isolated from forsythia, recombinant expressed in a eukaryotic Spodoptera frugiperda/baculovirus system and its molecular function to bind and coordinate coniferyl alcohol radicals to form (+)-pinoresinol confirmed. The functional protein is a homodimer of 49.5 kDa with a predominantly β-sheet structure. The monomer elutes with a molecular weight of 18.3 kDa but is posttranslational glycosylated resulting in a native molecular weight of 26 kDa. The protein is rather specific for E-coniferyl alcohol and does not accept p-coumaryl alcohol or sinapyl alcohol and derivative radicals thereof. The protein is predominantly expressed in lignifying tissues which are established as sites for initiation of macromolecular lignin biosynthesis. The dirigent protein is not limited to the formation of lignans but has been found to be involved in other biosyntheses of various phenolics employing corresponding radicals. Therefore, DP's are considered as a protein family with unique features not found in other protein classes. Because of the rather complex reaction mechanism the Km values determined for the formation of the (+)-pinoresinol enantiomer are probably more apparent as the actual rate-limiting processes had not yet been determined. The kinetic parameters obtained in studies with E-coniferyl alcohol radicals and DP point to the mechanism of directed radical-radical coupling with two coniferyl alcohol radical substrates bound per protein dimer, hence favoring the 8,8'-linkage of the two si-si faces of each substrate molecule.
   follows step 1
4. (+)-pinoresinol + a reduced [NADPH-hemoprotein reductase] + dioxygen => (+)-piperitol + an oxidized [NADPH-hemoprotein reductase] + H2O (EC 1.14.19.74; RXN-8695)
   enzyme: (+)-piperitol/(+)-sesamin synthase [Sesamum indicum], encoded by CYP81Q1; inhibited by metyrapone, carbon monoxide, clotrimazol, tropolone, miconazole; evidence: PMID 16785429. Note: The enzymatic activity that converts (+)-pinoresinol to (+)-piperitol and (+)-sesamin, respectively has been identified in microsomes of Sesamum indicum seeds. The enzyme was classified as Cytochrome P450 dependent monooxygenase that catalyzes the methylenedioxy bridge formation on different aromatic rings on both ends of (+)-pinoresinol. The Cytochrome P450 enzyme (CYP81Q1) expressed a unique activity by catalyzing the bridge formation in a successive order. Two modes of actions have been proposed. One, where the substrate (+)-pinoresinol after the first bridge formation reverses within the active site to form the second bridge on the opposite side of (+)-piperitol to afford (+)-sesamin or second, where (+)-piperitol is released after the first bridge formation and recaptured for the second methylenedioxy bridge formation (Ono et al. 2006 - 16785429). The gene encoding the enzyme has been identified and recombinant expressed in yeast, where the bifunctional bridge formation activity towards (+)-pinoresinol could be confirmed. The enzyme has therefore been named (+)-piperitol/(+)-sesamin synthase (PSS) in contrast to the originally proposed two Cytochrome P450 dependent enzymes (+)-piperitol synthase (PS) and (+)-sesamin synthase (SS).
   enzyme: (+)-piperitol/(+)-sesamin synthase [Sesamum radiatum], encoded by CYP81Q2; evidence: PMID 16785429. Note: The enzymatic activity that converts (+)-pinoresinol to (+)-piperitol and (+)-sesamin, respectively has been identified in microsomes of Sesamum radiatumM.i< seeds. The enzyme, i.e. (+)-piperitol/(+)-sesamin synthase (PSS) was classified as Cytochrome P450 dependent monooxygenase. The gene (CYP81Q2) was isolated and recombinant expressed in yeast and its bifunctional methylenedioxy bridge formation activity towards (+)-pinoresinol confirmed. The gene was expressed in seeds but not in leaves, stems or flowers.
5. (+)-piperitol + a reduced [NADPH-hemoprotein reductase] + dioxygen => (+)-sesamin + an oxidized [NADPH-hemoprotein reductase] + H2O (EC 1.14.19.74; RXN-8696)
   enzyme: (+)-piperitol/(+)-sesamin synthase [Sesamum indicum], encoded by CYP81Q1; inhibited by metyrapone, tropolone, clotrimazol, miconazole, carbon monoxide; evidence: PMID 16785429. Note: The enzymatic activity that converts (+)-pinoresinol to (+)-piperitol and (+)-sesamin, respectively has been identified in microsomes of Sesamum indicum seeds. The enzyme was classified as Cytochrome P450 dependent monooxygenase that catalyzes the methylenedioxy bridge formation on different aromatic rings on both ends of (+)-pinoresinol. The Cytochrome P450 enzyme (CYP81Q1) expressed a unique activity by catalyzing the bridge formation in a successive order. Two modes of actions have been proposed. One, where the substrate (+)-pinoresinol after the first bridge formation reverses within the active site to form the second bridge on the opposite side of (+)-piperitol to afford (+)-sesamin or second, where (+)-piperitol is released after the first bridge formation and recaptured for the second methylenedioxy bridge formation (Ono et al. 2006 - 16785429). The gene encoding the enzyme has been identified and recombinant expressed in yeast, where the bifunctional bridge formation activity towards (+)-pinoresinol could be confirmed. The enzyme has therefore been named (+)-piperitol/(+)-sesamin synthase (PSS) in contrast to the originally proposed two Cytochrome P450 dependent enzymes (+)-piperitol synthase (PS) and (+)-sesamin synthase (SS).
   enzyme: (+)-piperitol/(+)-sesamin synthase [Sesamum radiatum], encoded by CYP81Q2; evidence: PMID 16785429. Note: The enzymatic activity that converts (+)-pinoresinol to (+)-piperitol and (+)-sesamin, respectively has been identified in microsomes of Sesamum radiatumM.i< seeds. The enzyme, i.e. (+)-piperitol/(+)-sesamin synthase (PSS) was classified as Cytochrome P450 dependent monooxygenase. The gene (CYP81Q2) was isolated and recombinant expressed in yeast and its bifunctional methylenedioxy bridge formation activity towards (+)-pinoresinol confirmed. The gene was expressed in seeds but not in leaves, stems or flowers.
6. 2 (+)-sesamin + dioxygen => 2 (+)-sesamolin (EC 1; RXN-8705)
   no enzyme is linked to this step in the database
7. 2 (+)-piperitol + dioxygen => 2 (+)-sesamolinol (EC 1.13.12; RXN-8703)
   no enzyme is linked to this step in the database
   follows step 4
8. 2 (+)-sesamolinol + dioxygen => 2 (+)-sesamolin + 2 H2O (EC 1; RXN-8704)
   no enzyme is linked to this step in the database

Genes (2): CYP81Q1, CYP81Q2
